Enzyme: KIN82
Species: Saccharomyces cerevisiae
Database: iPTMnet
Note: the organism is that of the substrates

Substrates (phosphorylation sites) (1):
- SEC31 (Sec31p): S988 (PhosphoGRID); S992 (PhosphoGRID); PMID 19779198, 21177495, 11875433, 18407956, 20702584, 21126336
